Pathway figure: TGFBeta-Treated Placenta-Derived Mesenchymal Stem Cells Selectively Promote Anti-Adipogenesis in Thyroid-Associated Ophthalmopathy
Paper: TGFβ-Treated Placenta-Derived Mesenchymal Stem Cells Selectively Promote Anti-Adipogenesis in Thyroid-Associated Ophthalmopathy. Hyun-Ah Shin, et al. Int J Mol Sci. 2022 May;23(10):5603. PMC9145654, F5
Possible Homo sapiens genes, matched automatically to the figure's text: HMGCR, SMAD2, SMAD4, SMAD3
Possible Mus musculus genes, matched automatically to the figure's text: Hmgcr, Smad2, Smad4, Smad3

Caption: Proposed pathway of TGFβ-hPMSCs regarding anti-adipogenesis in TAO. TGFβ-hPMSCs stimulate TGFβ signal transduction by binding to transmembrane receptors. The phosphorylated receptors transmit signaling by phosphorylating Smad 2/3 and inducing their binding to Smad 4. The Smad complex translocates into the nucleus and acts as transcription factors to inhibit lipogenic gene (e.g., HMGCR and SREBP2) and adipogenic gene (e.g., PPARγ, C/EBPα, Leptin, and aP2) transcription, as well as fibrotic gene transcription, including a-SMA and Fibronectin.
